# cobalt-precorrin-6A reductase
EC 1.3.1.106
Class: Oxidoreductases > Acting on the CH-CH group of donors > With NAD+ or NADP+ as acceptor
Systematic name: cobalt-precorrin-6B:NAD+ oxidoreductase
Also called: cbiJ (gene name)

Reaction
cobalt-precorrin-6B + NAD+ = cobalt-precorrin-6A + NADH + H+

Reactions in KEGG
Cobalt-precorrin 6 + NADH + H+ <=> Cobalt-dihydro-precorrin 6 + NAD+ (R05812)

Substrates
cobalt-precorrin-6B; NAD+

Products
cobalt-precorrin-6A; NADH; H+

Pathways
Porphyrin metabolism (map00860)
Metabolic pathways (map01100)

Comment
The enzyme, which participates in the anaerobic (early cobalt insertion) pathway of adenosylcobalamin biosynthesis, catalyses the reduction of the double bond between C-18 and C-19 of cobalt-precorrin-6A. The enzyme from the bacterium Bacillus megaterium has no activity with NADPH. See EC 1.3.1.54, precorrin-6A reductase, for the corresponding enzyme that participates in the aerobic cobalamin biosynthesis pathway.

Orthologs
precorrin-6A/cobalt-precorrin-6A reductase (cobK-cbiJ, K05895)

History
EC 1.3.1.106 created 2014

References
Kim W et al. Role of the precorrin 6-X reductase gene in cobamide biosynthesis in Methanococcus maripaludis. Archaea 1:375-84 (2005) PMID:16243778
Moore SJ et al. Elucidation of the anaerobic pathway for the corrin component of cobalamin (vitamin B12). Proc Natl Acad Sci U S A 110:14906-11 (2013) PMID:23922391
